Ortholog: DNA polymerase delta subunit 1
KEGG ortholog K02327
Symbol: POLD1
EC: 2.7.7.7

Pathways:
  DNA replication (map03030)
  Base excision repair (map03410)
  Nucleotide excision repair (map03420)
  Mismatch repair (map03430)
  Homologous recombination (map03440)

Diseases:
  Colorectal cancer (H00020)
  Combined immunodeficiency (H00093)
  MDPL syndrome (H01623)
  Polymerase proofreading-associated polyposis (H02568)

Functional classification:
  KEGG Orthology (KO) > Brite Hierarchies > Protein families: genetic information processing > DNA replication proteins
  KEGG Orthology (KO) > Brite Hierarchies > Protein families: genetic information processing > DNA repair and recombination proteins
  Enzymes > 2. Transferases > 2.7  Transferring phosphorus-containing groups > 2.7.7  Nucleotidyltransferases > 2.7.7.7  DNA-directed DNA polymerase
  DNA replication proteins > Eukaryotic type > DNA Replication Elongation Factors > DNA polymerase delta complex
  DNA repair and recombination proteins > Eukaryotic type > SSBR (single strand breaks repair) > BER (base exicision repair) > Long Patch-BER factors > DNA polymerase delta complex
  DNA repair and recombination proteins > Eukaryotic type > SSBR (single strand breaks repair) > MMR (mismatch excision repair) > DNA polymerase delta complex
  DNA polymerases [br01612.html] > DNA polymerases in prokaryotes, eukaryotes and viruses

Genes in model organisms:
  Homo sapiens (human): POLD1
  Mus musculus (house mouse): Pold1
  Drosophila melanogaster (fruit fly): PolD1
  Caenorhabditis elegans (nematode): F10C2.4
  Saccharomyces cerevisiae (budding yeast): POL3
  Arabidopsis thaliana (thale cress): AT5G63960
  Rattus norvegicus (rat): Pold1
  Danio rerio (zebrafish): pold1
  Schizosaccharomyces pombe (fission yeast): cdc6
  Oryza sativa japonica (Japanese rice): OspolD1

Cross-references:
  COG: COG0417
  GO: 0003887

References:
  Li H et al. Functional roles of p12, the fourth subunit of human DNA polymerase delta. J Biol Chem 281:14748-55 (2006) doi:10.1074/jbc.M600322200
  Simon M et al. The 3' to 5' exonuclease activity located in the DNA polymerase delta subunit of Saccharomyces cerevisiae is required for accurate replication. EMBO J 10:2165-70 (1991) PMID:1648480
